Colony stimulating factor
KEGG drug group DG01753
Also called: Leukocyte growth factor

Class
- Immunological agent

Members
- Granulocyte colony stimulating factor (G-CSF)
- D03235  Filgrastim (USP/INN); Filgrastim (genetical recombination) (JP18); Filgrastim (genetical recombination) [Filgrastim biosimilar 1] (JAN); Filgrastim (genetical recombination) [Filgrastim biosimilar 2] (JAN); Filgrastim (genetical recombination) [Filgrastim biosimilar 3] (JAN)  <JP/US>
- D03247  Lenograstim (USAN/INN); Lenograstim (genetical recombination) (JP18)  <JP>
- D06889  Pegfilgrastim (USAN/INN); Pegfilgrastim (genetical recombination) (JAN); Pegfilgrastim (genetical recombination) [Pegfilgrastim biosimilar 1] (JAN)  <JP/US>
- D10242  Lipegfilgrastim (USAN)
- D10310  Balugrastim (USAN/INN)
- D11026  Pegteograstim (INN)
- D11986  Efbemalenograstim alfa (USAN/INN)  <US>
- D11188  Eflapegrastim (USAN/INN)  <US>
- D03245  Nartograstim (genetical recombination) (JAN); Nartograstim (INN)
- D05389  Pegnartograstim (USAN/INN)
- D10447  Pegbovigrastim (USAN/INN)
- Granulocyte macrophage colony-stimulating factors (GM-CSF)
- D05066  Molgramostim (USAN/INN)
- D05803  Sargramostim (USP/INN); Sargramostim (genetical recombination) (JAN)  <JP/US>
- D05712  Regramostim (USAN/INN)
- D02937  Ancestim (USAN/INN); Ancestim (genetical recombination) (JAN)
- D04695  Leridistim (USAN/INN)
- D05036  Milodistim (USAN/INN)

Comment
- ATC code: L03AA
